LPS core biosynthesis: steps and enzymes across species

Class: Bacterial outer membrane biogenesis. Curated in 69 organisms.

Members:
- 3-deoxy-D-manno-octulosonic acid kinase (EC 2.7.1.166), 27 proteins: an alpha-Kdo-(2->6)-lipid IVA + ATP = a 4-O-phospho-alpha-Kdo-(2->6)-lipid IVA + ADP + H(+)
- ADP-L-glycero-D-manno-heptose-6-epimerase (EC 5.1.3.20), 19 proteins: ADP-D-glycero-beta-D-manno-heptose = ADP-L-glycero-beta-D-manno-heptose
- Bifunctional protein HldE (EC 2.7.1.167, 2.7.7.70), 17 proteins: D-glycero-beta-D-manno-heptose 7-phosphate + ATP = D-glycero-beta-D-manno-heptose 1,7-bisphosphate + ADP + H(+); D-glycero-beta-D-manno-heptose 1-phosphate + ATP + H(+) = ADP-D-glycero-beta-D-manno-heptose + diphosphate
- D-glycero-beta-D-manno-heptose-1,7-bisphosphate 7-phosphatase (EC 3.1.3.82), 16 proteins: D-glycero-beta-D-manno-heptose 1,7-bisphosphate + H2O = D-glycero-beta-D-manno-heptose 1-phosphate + phosphate
- Phosphoheptose isomerase (EC 5.3.1.28), 15 proteins: 2 D-sedoheptulose 7-phosphate = D-glycero-alpha-D-manno-heptose 7-phosphate + D-glycero-beta-D-manno-heptose 7-phosphate
- 3-deoxy-D-manno-octulosonic acid transferase (EC 2.4.99.12), 8 proteins: lipid IVA (E. coli) + CMP-3-deoxy-beta-D-manno-octulosonate = alpha-Kdo-(2->6)-lipid IVA (E. coli) + CMP + H(+)
- 3-deoxy-D-manno-octulosonic acid transferase (EC 2.4.99.12, 2.4.99.13, 2.4.99.14), 5 proteins: lipid IVA (E. coli) + CMP-3-deoxy-beta-D-manno-octulosonate = alpha-Kdo-(2->6)-lipid IVA (E. coli) + CMP + H(+); alpha-Kdo-(2->6)-lipid IVA (E. coli) + CMP-3-deoxy-beta-D-manno-octulosonate = alpha-Kdo-(2->4)-alpha-Kdo-(2->6)-lipid IVA (E. coli) + CMP + H(+); alpha-Kdo-(2->4)-alpha-Kdo-(2->6)-lipid IVA (E. coli) + CMP-3-deoxy-beta-D-manno-octulosonate = alpha-Kdo-(2->8)-alpha-Kdo-(2->4)-alpha-Kdo-(2->6)-lipid IVA (E. coli) + CMP + H(+)
- Lipopolysaccharide heptosyltransferase 1 (EC 2.4.99.23), 5 proteins: an alpha-Kdo-(2->4)-alpha-Kdo-(2->6)-lipid A + ADP-L-glycero-beta-D-manno-heptose = an L-alpha-D-Hep-(1->5)-[alpha-Kdo-(2->4)]-alpha-Kdo-(2->6)-lipid A + ADP + H(+)
- Lipopolysaccharide core heptose(II) kinase WaaY (EC 2.7.1.-), 3 proteins: alpha-D-Glc-(1->3)-[L-alpha-D-Hep-(1->7)]-L-alpha-D-Hep-(1->3)-4-O-PO3(2-)-L-alpha-D-Hep-(1->5)-[alpha-Kdo-(2->4)]-alpha-Kdo-(2->6)-lipid A + ATP = alpha-D-Glc-(1->3)-[L-alpha-D-Hep-(1->7)]-4-O-PO3(2-)-L-alpha-D-Hep-(1->3)-4-O-PO3(2-)-L-alpha-D-Hep-(1->5)-[alpha-Kdo-(2->4)]-alpha-Kdo-(2->6)-lipid A + ADP + H(+)
- 3-deoxy-D-manno-octulosonic acid transferase (EC 2.4.99.12, 2.4.99.13), 3 proteins: lipid IVA (E. coli) + CMP-3-deoxy-beta-D-manno-octulosonate = alpha-Kdo-(2->6)-lipid IVA (E. coli) + CMP + H(+); alpha-Kdo-(2->6)-lipid IVA (E. coli) + CMP-3-deoxy-beta-D-manno-octulosonate = alpha-Kdo-(2->4)-alpha-Kdo-(2->6)-lipid IVA (E. coli) + CMP + H(+)
- 3-deoxy-D-manno-oct-2-ulosonic acid hydroxylase (EC 1.14.11.-), 3 proteins
- Lipopolysaccharide 1,2-glucosyltransferase (EC 2.4.1.58), 3 proteins: UDP-glucose + [lipopolysaccharide] = UDP + D-glucosyl-[lipopolysaccharide].
- Lipopolysaccharide core heptose(I) kinase WaaP (EC 2.7.1.235), 3 proteins: an L-alpha-D-Hep-(1->3)-L-alpha-D-Hep-(1->5)-[alpha-Kdo-(2->4)]-alpha-Kdo-(2->6)-lipid A + ATP = an L-alpha-D-Hep-(1->3)-4-O-phospho-L-alpha-D-Hep-(1->5)-[alpha-Kdo-(2->4)]-alpha-Kdo-(2->6)-lipid A + ADP + H(+); L-alpha-D-Hep-(1->3)-L-alpha-D-Hep-(1->5)-[alpha-Kdo-(2->4)]-alpha-Kdo-(2->6)-lipid A (E. coli) + ATP = L-alpha-D-Hep-(1->3)-4-O-phospho-L-alpha-D-Hep-(1->5)-[alpha-Kdo-(2->4)]-alpha-Kdo-(2->6)-lipid A (E. coli) + ADP + H(+)
- Lipopolysaccharide 1,6-galactosyltransferase (EC 2.4.1.-), 2 proteins: alpha-D-Glc-(1->3)-[L-alpha-D-Hep-(1->7)]-4-O-PO3(2-)-L-alpha-D-Hep-(1->3)-4-O-PO3(2-)-L-alpha-D-Hep-(1->5)-[alpha-Kdo-(2->4)]-alpha-Kdo-(2->6)-lipid A + UDP-alpha-D-galactose = alpha-D-Gal-(1->6)-alpha-D-Glc-(1->3)-[L-alpha-D-Hep-(1->7)]-4-O-PO3(2-)-L-alpha-D-Hep-(1->3)-4-O-PO3(2-)-L-alpha-D-Hep-(1->5)-[alpha-Kdo-(2->4)]-alpha-Kdo-(2->6)-lipid A + UDP + H(+)
- Phosphoethanolamine transferase EptC (EC 2.7.-.-), 2 proteins
- Lipopolysaccharide heptosyltransferase 3 (EC 2.4.99.25), 2 proteins: an L-alpha-D-Hep-(1->3)-4-O-phospho-L-alpha-D-Hep-(1->5)-[alpha-Kdo-(2->4)]-alpha-Kdo-(2->6)-lipid A + ADP-L-glycero-beta-D-manno-heptose = an L-alpha-D-Hep-(1->7)-L-alpha-D-Hep-(1->3)-4-O-phospho-L-alpha-D-Hep-(1->5)-[alpha-Kdo-(2->4)]-alpha-Kdo-(2->6)-lipid A + ADP + H(+); L-alpha-D-Hep-(1->3)-4-O-phospho-L-alpha-D-Hep-(1->5)-[alpha-Kdo-(2->4)]-alpha-Kdo-(2->6)-lipid A (E. coli) + ADP-L-glycero-beta-D-manno-heptose = L-alpha-D-Hep-(1->7)-L-alpha-D-Hep-(1->3)-4-O-phospho-L-alpha-D-Hep-(1->5)-[alpha-Kdo-(2->4)]-alpha-Kdo-(2->6)-lipid A (E. coli) + ADP + H(+)
- Lipopolysaccharide heptosyltransferase 2 (EC 2.4.99.24), 2 proteins: an L-alpha-D-Hep-(1->5)-[alpha-Kdo-(2->4)]-alpha-Kdo-(2->6)-lipid A + ADP-L-glycero-beta-D-manno-heptose = an L-alpha-D-Hep-(1->3)-L-alpha-D-Hep-(1->5)-[alpha-Kdo-(2->4)]-alpha-Kdo-(2->6)-lipid A + ADP + H(+)
- Probable 3-deoxy-manno-octulosonic acid transferase (EC 2.4.99.15), 2 proteins: an alpha-Kdo-(2->4)-alpha-Kdo-(2->6)-lipid IVA + CMP-3-deoxy-beta-D-manno-octulosonate = an alpha-Kdo-(2->4)-alpha-Kdo-(2->4)-alpha-Kdo-(2->6)-lipid IVA + CMP + H(+)
- Phosphoethanolamine transferase CptA (EC 2.7.-.-), 1 protein
- Lipopolysaccharide 1,3-galactosyltransferase (EC 2.4.1.44), 1 protein: UDP-alpha-D-galactose + [lipopolysaccharide] = UDP + 3-alpha-D-galactosyl-[lipopolysaccharide].
- Lipopolysaccharide 1,2-N-acetylglucosaminetransferase (EC 2.4.1.56), 1 protein: UDP-N-acetyl-alpha-D-glucosamine + [lipopolysaccharide] = UDP + N-acetyl-alpha-D-glucosaminyl-[lipopolysaccharide].
- Lipopolysaccharide glucosyltransferase WaaG (EC 2.4.1.-), 1 protein
- Lipopolysaccharide glucosyltransferase WaaO (EC 2.4.1.73), 1 protein: UDP-glucose + lipopolysaccharide = UDP + alpha-D-glucosyl-lipopolysaccharide.; alpha-D-Gal-(1->6)-alpha-D-Glc-(1->3)-[L-alpha-D-Hep-(1->7)]-4-O-PO3(2-)-L-alpha-D-Hep-(1->3)-4-O-PO3(2-)-L-alpha-D-Hep-(1->5)-[alpha-Kdo-(2->4)]-alpha-Kdo-(2->6)-lipid A + UDP-alpha-D-glucose = alpha-D-Glc-(1->3)-[alpha-D-Gal-(1->6)]-alpha-D-Glc-(1->3)-[L-alpha-D-Hep-(1->7)]-4-O-PO3(2-)-L-alpha-D-Hep-(1->3)-4-O-PO3(2-)-L-alpha-D-Hep-(1->5)-[alpha-Kdo-(2->4)]-alpha-Kdo-(2->6)-lipid A + UDP + H(+)
- Lipopolysaccharide core biosynthesis protein WaaS, 1 protein
- Putative lipopolysaccharide heptosyltransferase 4 (EC 2.4.1.-), 1 protein: alpha-D-Glc-(1->2)-alpha-D-Glc-(1->3)-[alpha-D-Gal-(1->6)]-alpha-D-Glc-(1->3)-[L-alpha-D-Hep-(1->7)]-4-O-PO3(2-)-L-alpha-D-Hep-(1->3)-4-O-PO3(2-)-L-alpha-D-Hep-(1->5)-[alpha-Kdo-(2->4)]-alpha-Kdo-(2->6)-lipid A + ADP-L-glycero-beta-D-manno-heptose = lipid A-core + ADP + H(+)
- Lipopolysaccharide core heptose(I) kinase WaaP (EC 2.7.1.235, 2.7.10.2), 1 protein: an L-alpha-D-Hep-(1->3)-L-alpha-D-Hep-(1->5)-[alpha-Kdo-(2->4)]-alpha-Kdo-(2->6)-lipid A + ATP = an L-alpha-D-Hep-(1->3)-4-O-phospho-L-alpha-D-Hep-(1->5)-[alpha-Kdo-(2->4)]-alpha-Kdo-(2->6)-lipid A + ADP + H(+); L-tyrosyl-[protein] + ATP = O-phospho-L-tyrosyl-[protein] + ADP + H(+)
- D-beta-D-heptose 1-phosphate adenylyltransferase (EC 2.7.7.70), 1 protein: D-glycero-beta-D-manno-heptose 1-phosphate + ATP + H(+) = ADP-D-glycero-beta-D-manno-heptose + diphosphate
- D-beta-D-heptose 7-phosphate kinase (EC 2.7.1.167), 1 protein: D-glycero-beta-D-manno-heptose 7-phosphate + ATP = D-glycero-beta-D-manno-heptose 1,7-bisphosphate + ADP + H(+)
- Lipopolysaccharide core biosynthesis glycosyltransferase WaaE (EC 2.4.-.-), 1 protein
- Lipopolysaccharide core heptosyltransferase OpsX (EC 2.-.-.-), 1 protein
- 3-deoxy-D-manno-octulosonic acid transferase (EC 2.4.99.12, 2.4.99.13, 2.4.99.14, 2.4.99.15), 1 protein: lipid IVA (E. coli) + CMP-3-deoxy-beta-D-manno-octulosonate = alpha-Kdo-(2->6)-lipid IVA (E. coli) + CMP + H(+); alpha-Kdo-(2->6)-lipid IVA (E. coli) + CMP-3-deoxy-beta-D-manno-octulosonate = alpha-Kdo-(2->4)-alpha-Kdo-(2->6)-lipid IVA (E. coli) + CMP + H(+); alpha-Kdo-(2->4)-alpha-Kdo-(2->6)-lipid IVA (E. coli) + CMP-3-deoxy-beta-D-manno-octulosonate = alpha-Kdo-(2->8)-alpha-Kdo-(2->4)-alpha-Kdo-(2->6)-lipid IVA (E. coli) + CMP + H(+); alpha-Kdo-(2->8)-alpha-Kdo-(2->4)-alpha-Kdo-(2->6)-lipid IVA (E. coli) + CMP-3-deoxy-beta-D-manno-octulosonate = alpha-Kdo-(2->8)-[alpha-Kdo-(2->4)]-alpha-Kdo-(2->4)-alpha-Kdo-(2->6)-lipid IVA + CMP + H(+)
- Lipopolysaccharide core biosynthesis glycosyltransferase KdtX (EC 2.4.-.-), 1 protein
- Lipopolysaccharide core biosynthesis mannosyltransferase LpcC (EC 2.4.-.-), 1 protein
- Lipopolysaccharide core biosynthesis mannosyltransferase LpsB (EC 2.4.-.-), 1 protein
- Lipopolysaccharide core biosynthesis glycosyltransferase LpsC (EC 2.4.-.-), 1 protein
- Lipopolysaccharide core biosynthesis glycosyltransferase LpsD (EC 2.4.-.-), 1 protein
- Lipopolysaccharide core biosynthesis glycosyltransferase LpsE (EC 2.4.-.-), 1 protein
- Lipopolysaccharide core galacturonosyltransferase RgtA (EC 2.4.1.-), 1 protein
- Lipopolysaccharide core galacturonosyltransferase RgtB (EC 2.4.1.-), 1 protein
- Lipopolysaccharide core galacturonosyltransferase RgtC (EC 2.4.1.-), 1 protein
